MetaCyc pathway: bacillithiol biosynthesis

3 reactions in ModelSEED biochemistry, ordered through shared intermediates.

1. rxn27003 | RXN8J2-1.c | UDP-N-acetylglucosamine + L-Malate <=> UDP + H+ + GlcNAc-Mal
2. rxn27004 | RXN8J2-2.c | H2O + GlcNAc-Mal <=> Acetate + GlcN-Mal | dG'0 -2.9 +/- 0.6 kcal/mol (eQuilibrator)
3. rxn27005 | RXN8J2-3.c | L-Cysteine + GlcN-Mal => H2O + BSH

Classes: Reductant Biosynthesis; Cofactor, Prosthetic Group, Electron Carrier, and Vitamin Biosynthesis